Glycine biosynthesis in Escherichia coli (strain K12 / MC4100 / BW2952)

Class: Amino-acid biosynthesis

Sub-pathway: glycine from L-serine
Step 1 of 1: Serine hydroxymethyltransferase, gene glyA (BWG_2315), UniProt C4ZXC6, EC 2.1.2.1
  (6R)-5,10-methylene-5,6,7,8-tetrahydrofolate + glycine + H2O = (6S)-5,6,7,8-tetrahydrofolate + L-serine [RHEA:15481]
  Cofactors: pyridoxal 5'-phosphate
  Location: Cytoplasm
  Function: Catalyzes the reversible interconversion of serine and glycine with tetrahydrofolate (THF) serving as the one-carbon carrier. This reaction serves as the major source of one-carbon groups required for the biosynthesis of purines, thymidylate, methionine, and other important biomolecules. Also exhibits THF-independent aldolase activity toward beta-hydroxyamino acids, producing glycine and aldehydes, via a retro-aldol mechanism.
  Evidence for the pathway: by sequence model
